ZNF329 (zinc finger protein 329)
Signalling relations curated in SPIKE. Organism: Homo sapiens.

Interacts with: SMAD3 (Y2H) [PMID 15231748]